Pathway figure: NpPP2-B10, an F-Box-Nictaba Gene, Promotes Plant Growth and Resistance to Black Shank Disease Incited by Phytophthora nicotianae in Nicotiana tabacum
Paper: NpPP2-B10, an F-Box-Nictaba Gene, Promotes Plant Growth and Resistance to Black Shank Disease Incited by Phytophthora nicotianae in Nicotiana tabacum. Guo Wen, et al. Int J Mol Sci. 2023 Apr;24(8):7353. PMC10138871, F7
Automatic matches of the figure's words to Homo sapiens gene names (unchecked): CAT, SKP1, CUL1

Caption: Model of the NpPP2-B10-mediated positive regulation of the plant defense response. The solid line represents our experimental results, and the dotted line represents our presumed pathway.
